Pathway figure: Coincidence detection during classical conditioningThe signalling pathways shown are simplified to focus on the coincidence detection function of the receptors described here
Paper: Coincidence detection in a neural correlate of classical conditioning is initiated by bidirectional 3-phosphoinositide-dependent kinase-1 signalling and modulated by adenosine receptors. Joyce Keifer, et al. J Physiol. 2015 Apr;593(Pt 7):1581-1595. PMC4386961, F8
Text mining of the figure suggests these Homo sapiens genes: NTRK2, ADCY1, ADCY2, ADCY3, ADCY4, ADCY5, ADCY6, ADCY7, ADCY8, ADCY9, ADCY10, SRC, FGR, FYN, YES1, PIK3CA, PIK3CB, PIK3CD, PIK3CG, PIK3R3, PIK3R4, PIK3R5, PIK3R6, PIK3R1, PIK3R2, PDK1, PDPK1, PRKAR1A, PRKAR1B, PRKAR2A, PRKAR2B, PRKACA, PRKACB, PRKACG

Caption: Model for coincidence detection during classical conditioningThe signalling pathways shown are simplified to focus on the coincidence detection function of the receptors described here. Pairing of the CS and US during conditioning induces two distinct postsynaptic processes. First, there is direct activation of the AC–cAMP cascade through the G protein-coupled adenosine 2A receptor; and secondly, these receptors phosphorylate TrkB through transactivation by using the Src family tyrosine kinases. Phosphorylation of TrkB recruits it to the membrane within 5 min of paired nerve stimulation, where it stimulates the activity of PI3K and PDK1 in a conditioning-dependent manner. The accumulation of cAMP through direct activation of A2A acts to release the catalytic subunits of the PKA holoenzyme, allowing it to become phosphorylated by the convergent activity of PDK1 that is required for downstream substrate phosphorylation by PKA to initiate the signal transduction cascade that underlies conditioning. Alternatively, unpaired nerve stimulation activates p75NTR receptors and the sphingomyelin signalling pathway that results in a reduction in PI3K and PDK1 activity. Interestingly, this pathway is also controlled by A2A receptors, which immunoprecipitate with p75NTR, possibly through a unique form of transactivation (i.e. transinhibition).
